Glyoxylate and dicarboxylate metabolism in Homo sapiens
Subsystem of Swainston2016 - Reconstruction of human metabolic network (Recon 2.2) (BioModels MODEL1603150001), a genome-scale metabolic model of Homo sapiens. It holds 15 reactions and 30 genes.

- H+ + NADPH(4-) + glyoxylate -> NADP(3-) + glycolate in the cytoplasm. Glycolate dehydrogenase (NADP) (EC 1.1.1.79), encoded by GRHPR [HGNC:4570]. PMID 1252411, 15240345, 2689175.
- H+ + NADPH(4-) + glyoxylate -> NADP(3-) + glycolate in the mitochondrion. Glycolate dehydrogenase (NADP), mitochondrial (EC 1.1.1.79), no gene assigned. PMID 1252411, 15240345, 15849464.
- dioxygen + glycolate -> hydrogen peroxide + glyoxylate in the peroxisome. Glycolate oxidase, peroxisome (EC 1.1.3.15), encoded by HAO1 [HGNC:4809] or HAO2 [HGNC:4810]. PMID 10777549, 4705431, 9038835.
- dioxygen + H2O + glyoxylate -> H+ + hydrogen peroxide + oxalate(2-) in the peroxisome. glyoxylate oxidase, peroxisomal (EC 1.1.3.15), encoded by HAO1 [HGNC:4809] or HAO2 [HGNC:4810]. PMID 10777549, 4705431, 9038835.
- H+ + 3-hydroxypyruvate -> CO2 + glycolaldehyde in the cytoplasm. hydroxypyruvate decarboxylase (EC 4.1.1.40), no gene assigned. PMID 3778681.
- D-ribulose 1-phosphate <-> glycerone phosphate(2-) + glycolaldehyde in the cytoplasm. D-Fructose 1-phosphate D-glyceraldehyde-3-phosphate-lyase (EC 4.1.2.13), encoded by ALDOA [HGNC:414] or ALDOB [HGNC:417] or ALDOC [HGNC:418]. PMID 2996495, 6284103, 6298387.
- H2O + NAD(1-) + glycolaldehyde -> 2 H+ + NADH(2-) + glycolate in the cytoplasm. Glycolaldehyde dehydrogenase (EC 1.2.1.21), encoded by ALDH1A2 [HGNC:15472] or ALDH1A1 [HGNC:402] or ALDH3A2 [HGNC:403] or ALDH3A1 [HGNC:405] or ALDH1A3 [HGNC:409] or ALDH3B1 [HGNC:410] or ALDH3B2 [HGNC:411] or ALDH9A1 [HGNC:412] or ALDH7A1 [HGNC:877]. PMID 11434452.
- H+ + NADH(2-) + 3-hydroxypyruvate -> NAD(1-) + glycerate in the cytoplasm. hydroxypyruvate reductase (NADH) (EC 1.1.1.27), encoded by LDHD [HGNC:19708] or LDHAL6B [HGNC:21481] or LDHAL6A [HGNC:28335] or (LDHA [HGNC:6535] and LDHB [HGNC:6541]) or LDHA [HGNC:6535] or LDHB [HGNC:6541] or LDHC [HGNC:6544]. PMID 14635115, 5635456.
- H2O + NAD(1-) + glyoxylate -> 2 H+ + NADH(2-) + oxalate(2-) in the cytoplasm. glyoxylate oxidase (EC 1.2.3.5), encoded by LDHD [HGNC:19708] or LDHAL6B [HGNC:21481] or LDHAL6A [HGNC:28335] or UEVLD [HGNC:30866] or (LDHA [HGNC:6535] and LDHB [HGNC:6541]) or LDHA [HGNC:6535] or LDHB [HGNC:6541] or LDHC [HGNC:6544]. PMID 12768081, 9038835, 9604807, 9783918.
- H+ + 3-hydroxypyruvate -> CO2 + glycolaldehyde in the mitochondrion. hydroxypyruvate decarboxylase, mitochondria (EC 4.1.1.40), no gene assigned. PMID 3778681.
- H2O + NAD(1-) + glycolaldehyde -> 2 H+ + NADH(2-) + glycolate in the mitochondrion. Glycolaldehyde dehydrogenase, mitochondrial (EC 1.2.1.3), encoded by ALDH2 [HGNC:404] or ALDH4A1 [HGNC:406] or ALDH1B1 [HGNC:407] or ALDH5A1 [HGNC:408] or ALDH6A1 [HGNC:7179] or ALDH18A1 [HGNC:9722]. PMID 11434452, 9038835.
- H+ + NADPH(4-) + 3-hydroxypyruvate -> NADP(3-) + D-glycerate in the cytoplasm. Hydroxypyruvate reductase (NADPH) (EC 1.1.1.79), encoded by GRHPR [HGNC:4570]. PMID 2689175, 9038835.
- ATP(4-) + D-glycerate -> ADP(3-) + H+ + 2-phosphonato-D-glycerate(3-) in the cytoplasm. glycerate kinase (EC 2.7.1.31), no gene assigned. PMID 9038835.
- ATP(4-) + D-xylulose -> ADP(3-) + H+ + D-ribulose 1-phosphate in the cytoplasm. ketohexokinase (D-xylulose) (EC 2.7.1.3), encoded by KHK [HGNC:6315]. PMID 2996495, 6284103, 6298387.
- H2O + 2-phosphonatoglycolate(3-) -> phosphate + glycolate in the cytoplasm. Phosphoglycolate phosphatase (EC 3.1.3.18), encoded by PGP [HGNC:8909]. PMID 2164460, 6290284.